Organism: Staphylococcus aureus subsp. aureus USA300_TCH1516
Source: Abasy Atlas

Targets (19):
- Sauraur_010100010231, C47 family staphopain B
- USA300HOU_2488, staphylococcal accessory regulator U
- Sauraur_010100004482, accessory gene regulator protein B
- USA300HOU_0996, glutamyl endopeptidase
- USA300HOU_0995, C47 family staphopain B
- Sauraur_010100004477, accessory gene regulator protein D
- Sauraur_010100004467, accessory gene regulator protein A
- Sauraur_010100004472, accessory gene regulator protein C
- Sauraur_010100005896, staphylococcal accessory regulator U
- USA300HOU_nc0020
- stsP-stpH, S01 family glutamyl endopeptidase
- USA300HOU_2637, zinc metalloproteinase aureolysin
- Sauraur_010100014695, M04 family aureolysin
- USA300HOU_0123, staphylococcal accessory regulator H1
- USA300HOU_2034, accessory gene regulator protein C
- USA300HOU_2035, accessory gene regulator protein A
- agrB (USA300HOU_2032), accessory gene regulator protein B
- USA300HOU_2033, accessory gene regulator protein D
- Sauraur_010100000164, hypothetical protein

Regulon: USA300HOU_2487 regulon
